StsA biosynthetic gene cluster from Streptomyces  sparsogenes   DSM 40356 (MIBiG BGC0003004)

Organism: Streptomyces  sparsogenes   DSM 40356 (NCBI taxon 1331668)
Biosynthetic class: ribosomal, RiPP (RiPP type Sactipeptide)
Locus: ASQP01000439.1, positions 12716-16939. Evidence linking the locus to the compound: Heterologous expression [doi:10.1021/acsbiomedchemau.2c00085]
Annotation: completeness unknown, quality low, entry pending.

Site of proteolysis still unknown

Compounds
- StsA: class Macrocyclic; moieties sactionine linkages; SMILES O=C(N[C@@H](CCC(O)=O)C(N[C@@H](CCCCN)C(N1[C@@H](CCC1)C(N[C@@H](C)C(N[C@@H](CC2=CNC3=CC=CC=C23)C(N[C@@H](C(C)C)C(N[C@@H](CCCCN)C(N4[C@@H](CCC4)C(N[C@@H](CCC(O)=O)C(N[C@@H](CCSC)C(N[C@@H](CC(C)C)C(N5[C@@H](CCC5)C(N[C@@H](C(C)C)C(N[C@@H](CCC(O)=O)C(N[C@@H](CC6=CC=CC=C6)C(NCC(N[C@@H](C(C)C)C(N[C@@H](CCC(O)=O)C(N[C@@H](CC(C)C)C(N7[C@@H](CCC7)C(N[C@@H](CSC(C(N[C@@H](CC(N)=O)C(N[C@@H](C)C(N[C@@H](CCC(O)=O)C(N[C@@H](CO)C(N[C@@H](CCC(O)=O)C(N[C@@H](CCC(N)=O)C(N[C@@H](CCCNC(N)=N)C(N[C@@H](CC(C)C)C(N[C@@H](CCC(O)=O)C(N[C@@H]([C@@H](C)CC)C(O)=O)=O)=O)=O)=O)=O)=O)=O)=O)=O)=O)NC8=O)C(N[C@@H](CO)C(N[C@@H](CSC(C(N[C@H]8CO)=O)NC9=O)C(N[C@@H](CC(O)=O)C(N[C@@H](CSC(C(N[C@H]9C)=O)NC%10=O)C(N[C@@H](CO)C(NCC(NCC(N[C@H]%10C)=O)=O)=O)=O)=O)=O)=O)=O)=O)=O)=O)=O)=O)=O)=O)=O)=O)=O)=O)=O)=O)=O)=O)=O)=O)=O)=O)=O)[C@H](CCSC)N; structure evidence: MS/MS [doi:10.1021/acsbiomedchemau.2c00085]

Genes, in cluster order
- SPAR_34486 (OMI34822.1): radical SAM domain-containing protein. predicted role: biosynthetic; domains PF04055, Fer4_12, TIGR04085, SPASM
- SPAR_34491 (OMI34823.1): hypothetical protein. predicted role: biosynthetic; domains Stand_Alone_Lasso_RRE, PF05402
- SPAR_34496 (OMI34824.1): daunorubicin resistance ABC transporter ATPase subunit. predicted role: transport
- SPAR_34501 (OMI34825.1): ABC-2 type transporter superfamily protein. predicted role: transport

References: doi:10.1021/acsbiomedchemau.2c00085